Pathway figure: Elevated immune-inflammatory signaling in mood disorders: a new therapeutic target?
Paper: Elevated immune-inflammatory signaling in mood disorders: a new therapeutic target?. Robert K McNamara, et al. Expert Rev Neurother. ;12(9):1143-1161. PMC3535180, F1
Candidate Homo sapiens genes, from OCR of the figure and alias matching: MT-CO1, IL1B, CRP

Caption: The first and rate-limiting step in the biosynthesis of AA (20:4n-6) from dietary LA (18:2n-6) is Δ6-desaturase. Phospholipid-bound AA is mobilized by cPLA2, and free AA may be metabolized by COX-1 and -2 enzymes to produce PGH2 and PGE2. PGE2 stimulates the biosynthesis of IL-6, and proinflammatory cytokines including IL-1β, IL-6 and TNF-α stimulate the biosynthesis of the acute-phase protein CRP, increase HPA-axis activity and reactivity, and serotonin metabolism (5-HIAA). This proinflammatory signaling pathway is downregulated (−) by dietary n-3 fatty acids (i.e., α-linolenic acid), which competes with and decrease Δ6-desaturase-mediated LA→AA biosynthesis. Mood-stabilizer and atypical antipsychotic medications, as well as LCn-3 fatty acids, decrease PLA2-mediated AA mobilization from phospholipids, and aspirin and celecoxib decrease COX-mediated PGE2 biosynthesis. Different antidepressant medications have been found to augment PLA2-mediated AA turnover, without altering COX enzyme activity or PGE2 production, and to downegulate serotonin metabolism (5-HIAA).5-HIAA: 5-Hydroxyindoleacetic acid; AA: Arachidonic acid; COX: Cyclooxygenase; cPLA2: Calcium-dependant phospholipase A2; CRP: C-reactive protein; LA: Linoleic acid; LC: Long-chain; PG: Prostaglandin; n-3: Omega 3.
